citrate synthase
KEGG ortholog K01647
Symbol: CS, gltA, CIT
EC: 2.3.3.1

Reactions catalysed
- Citrate + CoA <=> Acetyl-CoA + H2O + Oxaloacetate (R00351)

Pathways
- Citrate cycle (TCA cycle) (map00020)
- Glyoxylate and dicarboxylate metabolism (map00630)
- Metabolic pathways (map01100)
- Biosynthesis of secondary metabolites (map01110)
- Microbial metabolism in diverse environments (map01120)
- Carbon metabolism (map01200)
- 2-Oxocarboxylic acid metabolism (map01210)
- Biosynthesis of amino acids (map01230)
- Peroxisome - yeast (map04149)

Modules
- Citrate cycle (TCA cycle, Krebs cycle) (M00009)
- Citrate cycle, first carbon oxidation, oxaloacetate => 2-oxoglutarate (M00010)
- Glyoxylate cycle (M00012)
- Methylaspartate cycle (M00740)

Functional classification
- Enzymes > 2. Transferases > 2.3  Acyltransferases > 2.3.3  Acyl groups converted into alkyl groups on transfer > 2.3.3.1  citrate (Si)-synthase
- Enzymes of 2-oxocarboxylic acid metabolism [br01601.html] > 2-Oxoacid chain elongation

Genes in model organisms
- Homo sapiens (human): CS
- Mus musculus (house mouse): Cs, Csl
- Drosophila melanogaster (fruit fly): CG14740, kdn
- Caenorhabditis elegans (nematode): cts-1
- Saccharomyces cerevisiae (budding yeast): CIT2, CIT1, CIT3
- Arabidopsis thaliana (thale cress): CSY3, ATCS, CSY1, CSY2, CSY5
- Escherichia coli K-12 MG1655: gltA
- Bacillus subtilis subsp. subtilis 168: citA, mmgD, citZ
- Rattus norvegicus (rat): Cs-ps1, Cs
- Danio rerio (zebrafish): cs
- Schizosaccharomyces pombe (fission yeast): cit1
- Oryza sativa japonica (Japanese rice): 4328598, 4328812, 4350660
- Mycobacterium tuberculosis H37Rv: citA, gltA2, prpC
- Pseudomonas aeruginosa PAO1: gltA
- Synechocystis sp. PCC 6803: gltA

Cross-references
- COG: COG0372
- GO: 0004108

References
- Goldenthal MJ et al. Cloning and molecular analysis of the human citrate synthase gene. Genome 41:733-8 (1998) PMID:9809442
